L-rhamnose metabolism in Salmonella typhi

Class: Carbohydrate metabolism

Member: L-rhamnose mutarotase, gene rhaM (STY3831), UniProt Q8XF56, EC 5.1.3.32
  alpha-L-rhamnose = beta-L-rhamnose [RHEA:25584]
  Location: Cytoplasm
  Evidence for the pathway: by sequence model
